Source: MetaCyc pathway diagram

Processes:
1. dTTP + α-D-glucopyranose 1-phosphate + H+ <=> dTDP-α-D-glucose + diphosphate
   catalysed by: GerD; DnmL; RmlA; glucose-1-phosphate thymidylyltransferase; Gtt; RffH; MtmD; NovV; JadQ; RfbA (needs or is activated by Mg2+) (inhibited by dTDP-α-D-glucose, diphosphate, dTDP-β-L-rhamnose, UDP-D-glucose); OleS; MegL; RfbA
2. dTDP-α-D-glucose => H2O + dTDP-4-dehydro-6-deoxy-α-D-glucopyranose
   catalysed by: DesIV; MegM; RmlB; dTDP-glucose-4,6-dehydratase; OleE; DnmM; NovT; RffG; dTDP-glucose 4,6-dehydratase; GerE; JadT; Gdh (needs or is activated by NAD+); RavE; Gdh (needs or is activated by NAD+) (inhibited by dTTP, dTDP); MtmE; RfbB (needs or is activated by NAD+) (inhibited by R'C(R)SH, TDP-6-deoxy-D-glucose)
3. dTDP-4-dehydro-6-deoxy-α-D-glucopyranose => H2O + H+ + dTDP-2,6-dideoxy-D-glycero-hex-2-enos-4-ulose
   catalysed by: SpnO; EvaA; MegT; OleV; JadO; SACE_0717; MtmV
4. dTDP-2,6-dideoxy-D-glycero-hex-2-enos-4-ulose + H+ => dTDP-3,4-didehydro-2,6-dideoxy-α-D-glucose
5. dTDP-3,4-didehydro-2,6-dideoxy-α-D-glucose + glu => dTDP-3-amino-4-dehydro-2,3,6-trideoxy-α-D-glucose + 2-oxoglutarate
   catalysed by: EvaB; dTDP-2,6-dideoxy-D-glycero-hex-2-enos-4-ulose transaminase
6. dTDP-3-amino-4-dehydro-2,3,6-trideoxy-α-D-glucose + 2 SAM => 2 H+ + dTDP-3-N,N-dimethylamino-4-oxo-2,3,6-trideoxy-α-D-glucose + 2 SAH
   catalysed by: dTDP-3-amino-4-oxo-2,3,6-trideoxy-α-D-glucose N,N-dimethyltransferase
7. glu + dTDP-4-dehydro-6-deoxy-α-D-glucopyranose <=> 2-oxoglutarate + dTDP-viosamine
   catalysed by: DesI; VioA (needs or is activated by PLP) (inhibited by Co2+); SACE_0716
8. dTDP-viosamine + SAM + A(H2) => ammonium + dTDP-3-dehydro-4,6-deoxy-α-D-glucose + met + A + 5'-deoxyadenosine + H+
   catalysed by: SACE_0715; dTDP-4-amino-4,6-dideoxy-D-glucose deaminase
9. dTDP-3-dehydro-4,6-deoxy-α-D-glucose + glu => 2-oxoglutarate + dTDP-3-amino-3,4,6-trideoxy-α-D-glucopyranose
   catalysed by: SACE_0734; dTDP-2,6-dideoxy-D-glycero-hex-2-enos-4-ulose transaminase; DesV
10. dTDP-3-amino-3,4,6-trideoxy-α-D-glucopyranose + 2 SAM => 2 SAH + dTDP-D-desosamine + 2 H+
   catalysed by: SACE_0718; dTDP-3-amino-3,4,6-trideoxy-α-D-glucopyranose N,N-dimethyltransferase; dTDP-3-amino-4-oxo-2,3,6-trideoxy-α-D-glucose N,N-dimethyltransferase
11. NAD(P)H + 2 H+ + dTDP-2,6-dideoxy-D-glycero-hex-2-enos-4-ulose => dTDP-4-dehydro-2,6-dideoxy-α-D-allose + NAD(P)+
   catalysed by: SACE_0727; MegBII aldo-keo reductase (MegBII, MegBIIb)
12. SAM + dTDP-4-dehydro-2,6-dideoxy-α-D-allose => SAH + dTDP-4-dehydro-3-C-methyl-2,6-dideoxy-α-L-allose + H+
   catalysed by: SACE_0731
13. dTDP-4-dehydro-3-C-methyl-2,6-dideoxy-α-L-allose => dTDP-4-dehydro-3-C-methyl-2,6-dideoxy-β-L-galactose
   catalysed by: SACE_0714
14. dTDP-4-dehydro-3-C-methyl-2,6-dideoxy-β-L-galactose + NADPH + H+ => NADP+ + dTDP-β-L-mycarose
   catalysed by: dTDP-4-dehydro-3-methyl-2,6-dideoxy-α-L-galactose 4-ketoreductase
15. propanoyl-CoA + 6 (S)-methylmalonyl-CoA + 6 NADPH + H+ => 6 CO2 + 6-deoxyerythronolide B + 7 coenzyme A + 6 NADP+ + H2O
   catalysed by: 6-deoxyerythronolide B synthase (DEBS 3, DEBS 2, DEBS 1)
16. H+ + 6-deoxyerythronolide B + O2 + NADPH => erythronolide B + NADP+ + H2O
   catalysed by: EryF
17. dTDP-β-L-mycarose + erythronolide B <=> 3-α-mycarosylerythronolide B + H+ + dTDP
   catalysed by: SACE_0719
18. 3-α-mycarosylerythronolide B + dTDP-D-desosamine => erythromycin D + H+ + dTDP
   catalysed by: 3-L-mycarosyl erythronolide B desosaminyltransferase complex (SACE_0725, EryCIII)
19. H+ + erythromycin D + O2 + NADPH => NADP+ + H2O + erythromycin C
   catalysed by: EryK; MegK
20. dTDP-3-N,N-dimethylamino-4-oxo-2,3,6-trideoxy-α-D-glucose => dTDP-3-N,N-dimethylamino-4-oxo-2,3,6-trideoxy-α-L-glucose
   catalysed by: dTDP-3-N,N-dimethylamino-4-oxo-2,3,6-trideoxy-α-D-glucose 5-epimerase
21. H+ + NADPH + dTDP-3-N,N-dimethylamino-4-oxo-2,3,6-trideoxy-α-L-glucose => NADP+ + dTDP-L-megosamine
   catalysed by: dTDP-3-N,N-dimethylamino-4-oxo-2,3,6-trideoxy-α-L-glucose 4-ketoreductase
22. erythromycin C + dTDP-L-megosamine => H+ + megalomicin A + dTDP
   catalysed by: dTDP-L-megosamine:erythromycin C L-megosaminyltransferase

This is the pathway superpathway of megalomicin A biosynthesis

Identifier: PWY-7110
